D-glycero-D-manno-heptose 7-phosphate biosynthesis in Leptospira interrogans serogroup Icterohaemorrhagiae serovar copenhageni (strain Fiocruz L1-130)

Class: Carbohydrate biosynthesis

Sub-pathway: D-glycero-alpha-D-manno-heptose 7-phosphate and D-glycero-beta-D-manno-heptose 7-phosphate from sedoheptulose 7-phosphate
Step 1 of 1: Phosphoheptose isomerase, gene gmhA (LIC_11825), UniProt Q72RC1, EC 5.3.1.28
  2 D-sedoheptulose 7-phosphate = D-glycero-alpha-D-manno-heptose 7-phosphate + D-glycero-beta-D-manno-heptose 7-phosphate [RHEA:27489]
  Cofactors: Zn(2+)
  Location: Cytoplasm
  Evidence for the pathway: by sequence model
